EC 2.4.3.8: alpha-N-acetylneuraminate alpha-2,8-sialyltransferase

Reaction catalysed:
- an N-acetyl-alpha-neuraminyl-(2->3)-beta-D-galactosyl derivative + CMP-N-acetyl-beta-neuraminate = an N-acetyl-alpha-neuraminyl-(2->8)-N-acetyl-alpha-neuraminyl-(2->3)-beta-D-galactosyl derivative + CMP + H(+)
Other names: alpha-2,8-sialyltransferase; cytidine monophosphoacetylneuraminate-ganglioside GM3; ganglioside GD3 synthase; ganglioside GD3 synthetase sialyltransferase
Comments:
- Gangliosides act as acceptors.
- Formerly EC 2.4.99.8.
Class: Transferases (EC 2.-.-.-) > Glycosyltransferases (EC 2.4.-.-) > Sialyltransferases (EC 2.4.3.-)
Rhea reactions: an N-acetyl-alpha-neuraminyl-(2->3)-beta-D-galactosyl derivative + CMP-N-acetyl-beta-neuraminate = an N-acetyl-alpha-neuraminyl-(2->8)-N-acetyl-alpha-neuraminyl-(2->3)-beta-D-galactosyl derivative + CMP + H(+) (RHEA:19313)
Pathways recorded on its proteins:
- Protein modification; protein glycosylation (9)
- Lipid metabolism; sphingolipid metabolism (6)

Swiss-Prot proteins (9 in 6 organisms):
- Bos taurus (Bovine): ST8SIA1 (Q6ZXD2)
- Homo sapiens (Human): ST8SIA1 (Q92185), ST8SIA3 (O43173)
- Mus musculus (Mouse): St8sia1 (Q64687), St8sia3 (Q64689)
- Pan troglodytes (Chimpanzee): ST8SIA1 (P61642), ST8SIA3 (P61644)
- Xenopus laevis (African clawed frog): st8sia1 (Q6ZXA0)
- Xenopus tropicalis (Western clawed frog) (Silurana tropicalis): st8sia1 (Q6DNG6)
